EC 1.2.1.99: 4-(gamma-glutamylamino)butanal dehydrogenase (BRENDA)
Reaction: 4-(gamma-L-glutamylamino)butanal + NAD(P)+ + H2O = 4-(gamma-L-glutamylamino)butanoate + NAD(P)H + H+
Class: Oxidoreductases > Acting on the aldehyde or oxo group of donors > With NAD+ or NADP+ as acceptor
Synonyms: ALDH, gamma-Glu-gamma-aminobutyraldehyde dehydrogenase, gamma-glutamyl-gamma-aminobutyraldehyde dehydrogenase [NAD(P)+], NAD+-dependent gamma-glutamyl-gamma-aminobutyraldehyde dehydrogenase, PuuC
BRENDA pathways: polyamine pathway; propanol degradation
KEGG pathways: Arginine and proline metabolism; Biosynthesis of secondary metabolites; Glycolysis / Gluconeogenesis; Microbial metabolism in diverse environments; Pyruvate metabolism
MetaCyc pathways: ethanol degradation II; ethanol degradation III; ethanol degradation IV; hypotaurine degradation; isopropylamine degradation; putrescine degradation II

Protein:
- Klebsiella pneumoniae, Klebsiella pneumoniae DSM 2026 [Ashok 2011, Raj 2010, Ashok 2013]
- puuC (P23883); Escherichia coli [Kurihara 2005, Jo 2008, Schneider 2012]

Natural substrates and products:
- 3-hydroxypropionaldehyde + NAD+ + H2O -> 3-hydroxypropanoate + NADH + 2 H+; Escherichia coli, Klebsiella pneumoniae, Klebsiella pneumoniae DSM 2026 [Jo 2008, Ashok 2011]
- 3-hydroxypropionaldehyde + NAD+ + H2O -> 3-hydroxypropanoate + NADH + 2 H+ (the enzyme might play a role in putresine and propionate metabolism); Klebsiella pneumoniae [Raj 2010]
- gamma-glutamyl-gamma-aminobutyraldehyde + NAD+ + H2O -> 4-(glutamylamino) butanoate + NADH + 2 H+ (the enzyme is involved in degradation of putrescine); Escherichia coli [Kurihara 2005]

Substrates and products:
- development and evaluation recombinant Klebsiella pneumoniae, for the production of 3-hydroxypropionic acid from glycerol, therefor PuuC together with a coenzyme B12-dependent glycerol dehydratase are overexpressed while two major oxidoreductases, DhaT and YqhD, are disrupted eliminating the production of 1,3-propanediol out of 3-hydroxypropionaldehyde; Klebsiella pneumoniae [Ashok 2013]
- enzyme additionally displays the activity of EC 1.2.1.24, succinate-semialdehyde dehydrogenase (NAD+); Escherichia coli [Schneider 2012]
- no activity with formaldehyde; Klebsiella pneumoniae [Raj 2010]
- 2-furaldehyde + NAD+ + H2O -> furan-2-carboxylate + NADH + 2 H+ (22% of the activity with 3-hydroxypropionaldehyde); Klebsiella pneumoniae [Raj 2010]
- 3-hydroxypropionaldehyde + NAD+ + H2O -> 3-hydroxypropanoate + NADH + 2 H+; Klebsiella pneumoniae [Raj 2010]
- 3-hydroxypropionaldehyde + NAD+ + H2O -> 3-hydroxypropanoate + NADH + 2 H+ (3-hydroxypropionaldehyde i.e. 3-HPA, 3-hydroxypropionic acid i.e. 3-HP, PuuC overexpression enhances the glycerol carbon flux towards 3-hydroxypropionaldehyde); Klebsiella pneumoniae [Ashok 2013]
- 3-hydroxypropionaldehyde + NAD+ + H2O <=> 3-hydroxypropanoate + NADH + 2 H+ (activity for the reduction of 3-hydroxypropionate to 3-hydroxypropionaldehyde is only 4% of that for the corresponding oxidation reaction, indicating that this enzyme catalyzes oxidation reactions under most physiological conditions); Escherichia coli [Jo 2008]
- 3-hydroxypropionaldehyde + NADP+ + H2O => 3-hydroxypropanoate + NADPH + 2 H+ (activity is decreased by 73% when NAD+ is replaced with NADP+. The reduction of 3-hydroxypropionate to 3-hydroxypropionaldehyde is not catalyzed with NADPH as cofactor); Escherichia coli [Jo 2008]
- 4-(gamma-L-glutamylamino)butanal + NAD+ + H2O -> 4-(gamma-L-glutamylamino)butanoate + NADH + H+; Escherichia coli [Schneider 2012]
- acetaldehyde + NAD+ + H2O -> acetate + NADH + H+; Escherichia coli, Klebsiella pneumoniae [Jo 2008, Raj 2010]
- benzaldehyde + NAD+ + H2O -> benzoate + NADH + H+; Escherichia coli [Jo 2008]
- benzaldehyde + NAD+ + H2O -> benzoate + NADH + H+ (35% of the activity with 3-hydroxypropionaldehyde); Klebsiella pneumoniae [Raj 2010]
- butyraldehyde + NAD+ + H2O -> butyrate + NADH + 2 H+; Escherichia coli, Klebsiella pneumoniae [Jo 2008, Raj 2010]
- isovaleraldehyde + NAD+ + H2O -> 3-methylbutanoate + NADH + 2 H+; Escherichia coli, Klebsiella pneumoniae [Jo 2008, Raj 2010]
- propionaldehyde + NAD+ + H2O -> propionate + NADH + 2 H+; Escherichia coli, Klebsiella pneumoniae [Jo 2008, Raj 2010]
- valeraldehyde + NAD+ + H2O -> pentanoate + NADH + H+ (most preferred substrate); Escherichia coli, Klebsiella pneumoniae [Jo 2008, Raj 2010]

Cofactors:
- NAD+ (preferred coenzyme over NADP+); Klebsiella pneumoniae [Raj 2010]
- NAD+ (utilizes both NAD+ and NADP+ as cofactors, NAD+ is the preferred cofactor for all substrates except benzaldehyde and 2-furaldehyde. In case of 3-hydroxypropionaldehyde, the activity is decreased by 73% when NAD+ is replaced with NADP+); Escherichia coli [Jo 2008]
- NADP+ (utilizes both NAD+ and NADP+ as cofactors, NAD+ is the preferred cofactor for all substrates except benzaldehyde and 2-furaldehyde. In case of 3-hydroxypropionaldehyde, the activity is decreased by 73% when NAD+ is replaced with NADP+); Escherichia coli [Jo 2008]

Activators (+):
- 2-mercaptoethanol (1 mM, activity increases by 27%); Escherichia coli [Jo 2008]
- 2-mercaptoethanol (1 mM, activity increases by 61%); Klebsiella pneumoniae [Raj 2010]
- dithiothreitol (1 mM, activity increases by 47.5%); Klebsiella pneumoniae [Raj 2010]
- dithiothreitol (1 mM, activity increases by 75%); Escherichia coli [Jo 2008]
- Semicarbazide hydrochloride (1 mM, activity increases by 19%); Klebsiella pneumoniae [Raj 2010]

Inhibitors (-):
- Ag+ (1 mM, complete inhibition); Escherichia coli, Klebsiella pneumoniae [Jo 2008, Raj 2010]
- Co2+ (1 mM, 11% inhibition); Klebsiella pneumoniae [Raj 2010]
- Co2+ (1 mM, 49.7% inhibition); Escherichia coli [Jo 2008]
- Cu2+ (1 mM, 97.1% inhibition); Escherichia coli [Jo 2008]
- Cu2+ (1 mM, complete inhibition); Klebsiella pneumoniae [Raj 2010]
- EDTA (1 mM, 14.7% inhibition); Escherichia coli [Jo 2008]
- EDTA (1 mM, 8.3% inhibition); Klebsiella pneumoniae [Raj 2010]
- Fe2+ (1 mM, 42.5% inhibition); Escherichia coli [Jo 2008]
- Fe2+ (1 mM, 73.6% inhibition); Klebsiella pneumoniae [Raj 2010]
- Hg2+ (1 mM, complete inhibition); Escherichia coli, Klebsiella pneumoniae [Jo 2008, Raj 2010]
- Li+ (1 mM, 9.4% inhibition); Klebsiella pneumoniae [Raj 2010]
- Li+ (1 mM, 97% inhibition); Escherichia coli [Jo 2008]
- Mg2+ (1 mM, 19.4% inhibition); Escherichia coli [Jo 2008]
- Mg2+ (1 mM, 6.3% inhibition); Klebsiella pneumoniae [Raj 2010]
- Mn2+ (1 mM, 15.2% inhibition); Escherichia coli [Jo 2008]
- NaCl (1 mM, 16.4% inhibition); Escherichia coli [Jo 2008]
- NaCl (mM, 11% inhibition); Klebsiella pneumoniae [Raj 2010]
- NH4Cl (1 mM, 21% inhibition); Escherichia coli [Jo 2008]
- NH4Cl (8% inhibition); Klebsiella pneumoniae [Raj 2010]
- Ni2+ (1 mM, 10.5% inhibition); Klebsiella pneumoniae [Raj 2010]
- Ni2+ (1 mM, 27.6% inhibition); Escherichia coli [Jo 2008]
- Semicarbazide hydrochloride (1 mM, 13.3% inhibition); Escherichia coli [Jo 2008]
- Sodium bisulfite (1 mM, 98% inhibition); Escherichia coli [Jo 2008]
- Zn2+ (1 mM, 64% inhibition); Klebsiella pneumoniae [Raj 2010]
- Zn2+ (1 mM, 93% inhibition); Escherichia coli [Jo 2008]

KM:
- 0.12 mM for 3-hydroxypropionate (pH 8.0, 37°C, cofactor: NADH); Escherichia coli [Jo 2008]
- 0.14 mM for Valeraldehyde (pH 8.0, 45°C); Klebsiella pneumoniae [Raj 2010]
- 0.21 mM for Isovaleraldehyde (pH 8.0, 45°C); Klebsiella pneumoniae [Raj 2010]
- 0.24 mM for Valeraldehyde (pH 8.0, 37°C, cofactor: NAD+); Escherichia coli [Jo 2008]
- 0.26 mM for Butyraldehyde (pH 8.0, 45°C); Klebsiella pneumoniae [Raj 2010]
- 0.29 mM for 3-hydroxypropionaldehyde (pH 8.0, 37°C, cofactor: NADP+); Escherichia coli [Jo 2008]
- 0.48 mM for 3-hydroxypropionaldehyde (pH 8.0, 45°C); Klebsiella pneumoniae [Raj 2010]
- 0.49 mM for 3-hydroxypropionaldehyde (pH 8.0, 37°C, cofactor: NAD+); Escherichia coli [Jo 2008]
- 0.68 mM for Isovaleraldehyde (pH 8.0, 37°C, cofactor: NAD+); Escherichia coli [Jo 2008]
- 0.97 mM for Butyraldehyde (pH 8.0, 37°C, cofactor: NAD+); Escherichia coli [Jo 2008]
- 1 mM for acetaldehyde (pH 8.0, 37°C, cofactor: NAD+); Escherichia coli [Jo 2008]
- 1.21 mM for propionaldehyde (pH 8.0, 37°C, cofactor: NAD+); Escherichia coli [Jo 2008]
- 5.37 mM for benzaldehyde (pH 8.0, 37°C, cofactor: NAD+); Escherichia coli [Jo 2008]

kcat:
- 0.26 s-1 for 3-hydroxypropionate (pH 8.0, 37°C, cofactor: NADH); Escherichia coli [Jo 2008]
- 11.03 s-1 for acetaldehyde (pH 8.0, 37°C, cofactor: NAD+); Escherichia coli [Jo 2008]
- 17.37 s-1 for benzaldehyde (pH 8.0, 37°C, cofactor: NAD+); Escherichia coli [Jo 2008]
- 19.81 s-1 for 3-hydroxypropionaldehyde (pH 8.0, 45°C); Klebsiella pneumoniae [Raj 2010]
- 24.35 s-1 for propionaldehyde (pH 8.0, 37°C, cofactor: NAD+); Escherichia coli [Jo 2008]
- 25.47 s-1 for Isovaleraldehyde (pH 8.0, 45°C); Klebsiella pneumoniae [Raj 2010]
- 26.24 s-1 for Valeraldehyde (pH 8.0, 37°C, cofactor: NAD+); Escherichia coli [Jo 2008]
- 26.95 s-1 for Butyraldehyde (pH 8.0, 37°C, cofactor: NAD+); Escherichia coli [Jo 2008]
- 27.31 s-1 for Isovaleraldehyde (pH 8.0, 37°C, cofactor: NAD+); Escherichia coli [Jo 2008]
- 28.54 s-1 for 3-hydroxypropionaldehyde (pH 8.0, 37°C, cofactor: NAD+); Escherichia coli [Jo 2008]
- 29.61 s-1 for Valeraldehyde (pH 8.0, 45°C); Klebsiella pneumoniae [Raj 2010]
- 30.34 s-1 for Butyraldehyde (pH 8.0, 45°C); Klebsiella pneumoniae [Raj 2010]
- 4.91 s-1 for 3-hydroxypropionaldehyde (pH 8.0, 37°C, cofactor: NADP+); Escherichia coli [Jo 2008]

kcat/KM:
- 109 mM-1 s-1 for Valeraldehyde (pH 8.0, 37°C, cofactor: NAD+); Escherichia coli [Jo 2008]
- 11.03 mM-1 s-1 for acetaldehyde (pH 8.0, 37°C, cofactor: NAD+); Escherichia coli [Jo 2008]
- 117.2 mM-1 s-1 for Butyraldehyde (pH 8.0, 45°C); Klebsiella pneumoniae [Raj 2010]
- 121.9 mM-1 s-1 for Isovaleraldehyde (pH 8.0, 45°C); Klebsiella pneumoniae [Raj 2010]
- 16.92 mM-1 s-1 for 3-hydroxypropionaldehyde (pH 8.0, 37°C, cofactor: NADP+); Escherichia coli [Jo 2008]
- 2.2 mM-1 s-1 for 3-hydroxypropionate (pH 8.0, 37°C, cofactor: NADH); Escherichia coli [Jo 2008]
- 20.12 mM-1 s-1 for propionaldehyde (pH 8.0, 37°C, cofactor: NAD+); Escherichia coli [Jo 2008]
- 207.1 mM-1 s-1 for Valeraldehyde (pH 8.0, 45°C); Klebsiella pneumoniae [Raj 2010]
- 27.79 mM-1 s-1 for Butyraldehyde (pH 8.0, 37°C, cofactor: NAD+); Escherichia coli [Jo 2008]
- 3.23 mM-1 s-1 for benzaldehyde (pH 8.0, 37°C, cofactor: NAD+); Escherichia coli [Jo 2008]
- 40.16 mM-1 s-1 for Isovaleraldehyde (pH 8.0, 37°C, cofactor: NAD+); Escherichia coli [Jo 2008]
- 41.44 mM-1 s-1 for 3-hydroxypropionaldehyde (pH 8.0, 45°C); Klebsiella pneumoniae [Raj 2010]
- 58.57 mM-1 s-1 for 3-hydroxypropionaldehyde (pH 8.0, 37°C, cofactor: NAD+); Escherichia coli [Jo 2008]

Specific activity:
- activity varies depending on the type of strain and culture conditions, e.g. aeration conditions and working volume; Klebsiella pneumoniae [Ashok 2013]
- 0.3 µmol/min/mg (Vmax: 3-hydroxypropionate, pH 8.0, 37°C, cofactor: NADH); Escherichia coli [Jo 2008]
- 1.5 µmol/min/mg (recombinant KpBC_DELTA_dhaT_DELTA_yqhD strain, pH 8.0, 45°C); Klebsiella pneumoniae [Ashok 2013]
- 12.39 µmol/min/mg (Vmax: acetaldehyde, pH 8.0, 37°C, cofactor: NAD+); Escherichia coli [Jo 2008]
- 19.51 µmol/min/mg (Vmax: benzaldehyde, pH 8.0, 37°C, cofactor: NAD+); Escherichia coli [Jo 2008]
- 2.5 µmol/min/mg (recombinant KpC_DELTA_dhaT_DELTA_yqhD strain, pH 8.0, 45°C); Klebsiella pneumoniae [Ashok 2013]
- 22.25 µmol/min/mg (Vmax: 3-hydroxypropionaldehyde, pH 8.0, 45°C); Klebsiella pneumoniae [Raj 2010]
- 27.35 µmol/min/mg (Vmax: propionaldehyde, pH 8.0, 37°C, cofactor: NAD+); Escherichia coli [Jo 2008]
- 28.61 µmol/min/mg (Vmax: isovaleraldehyde, pH 8.0, 45°C); Klebsiella pneumoniae [Raj 2010]
- 29.47 µmol/min/mg (Vmax: valeraldehyde, pH 8.0, 37°C, cofactor: NAD+); Escherichia coli [Jo 2008]
- 30.07 µmol/min/mg (Vmax: butyraldehyde, pH 8.0, 37°C, cofactor: NAD+); Escherichia coli [Jo 2008]
- 30.67 µmol/min/mg (Vmax: isovaleraldehyde, pH 8.0, 37°C, cofactor: NAD+); Escherichia coli [Jo 2008]
- 32.1 µmol/min/mg (Vmax: 3-hydroxypropionaldehyde, pH 8.0, 37°C, cofactor: NAD+); Escherichia coli [Jo 2008]
- 33.26 µmol/min/mg (Vmax: valeraldehyde, pH 8.0, 45°C); Klebsiella pneumoniae [Raj 2010]
- 34.08 µmol/min/mg (Vmax: butyraldehyde, pH 8.0, 45°C); Klebsiella pneumoniae [Raj 2010]
- 5.5 µmol/min/mg (Vmax: 3-hydroxypropionaldehyde, pH 8.0, 37°C, cofactor: NADP+); Escherichia coli [Jo 2008]

Function:
- physiological function (PuuC is a nonspecific aldehyde dehydrogenase that oxidizes all the aldehydes in putrescine catabolism. Strains lacking PuuC activity have a doubling time 50% greater than the wild type with putrescine as the sole nitrogen source. Strains with deletions of putrescine aminotransferase PatA and any of PuuA, PuuB, or PuuC do not grow with putrescine as the nitrogen source); Escherichia coli [Schneider 2012]

Subunits:
- x * 53800, SDS-PAGE; Klebsiella pneumoniae [Raj 2010]

Molecular weight:
- 53000 Da (PuuC protein in recombinant Klebsiella pneumoniae, SDSPAGE); Klebsiella pneumoniae [Ashok 2013]
- 53800 Da (x * 53800, SDS-PAGE); Klebsiella pneumoniae [Raj 2010]

pH optimum:
- 8; Escherichia coli, Klebsiella pneumoniae [Jo 2008, Raj 2010]

pH range:
- 7-9 (pH 7.0: about 25% of maximal activity, pH 9.0: about 20% of maximal activity); Escherichia coli [Jo 2008]
- 7-9 (pH 7.0: about 50% of maximal activity, pH 9.0: about 80% of maximal activity); Klebsiella pneumoniae [Raj 2010]

Temperature optimum:
- 37 °C; Escherichia coli [Jo 2008]
- 45 °C; Klebsiella pneumoniae [Raj 2010]

Temperature range:
- 20-50 °C (20°C: about 35% of maximal activity, 50°C: about 65% of maximal activity); Escherichia coli [Jo 2008]
- 20-60 °C (20°C: about 30% of maximal activity, 60°C: about 35% of maximal activity); Klebsiella pneumoniae [Raj 2010]

Thermal stability:
- 60 °C (becomes unstable at 60°C); Klebsiella pneumoniae [Raj 2010]

Cloning:
- cloned into Escherichia coli BL21 under the T5 promoter using the pQE-80L vector; Escherichia coli [Jo 2008]
- expressed in Escherichia coli; Klebsiella pneumoniae [Raj 2010]
- PuuC of Klebsiella pneumoniae alone or with coenzyme B12-dependent glycerol dehydratase, DhaB overexpressed homologously, and two major oxidoreductases, DhaT and YqhD, disrupted resulting in KpC_DELTA_dhaT_DELTA_yqhD strain and KpBC_DELTA_dhaT_DELTA_yqhD strain, overexpressing the glycerol dehydratase DhaB, too; Klebsiella pneumoniae [Ashok 2013]

Application:
- synthesis (3-hydroxypropionic acid is an important compound from which several commodity and specialty chemicals can be generated. The DELTAdhaT mutant (deletion in gene dhaT, encoding NADH-dependent 1,3-propanediol oxidoreductase) overexpressing PuuC has a potential to coproduce two commercially valuable products, 3-hydroxypropionic acid and 1,3-propanediol); Klebsiella pneumoniae [Ashok 2011]
- synthesis (3-hydroxypropionic acid is an important platform chemical that can be used to synthesize a range of chemical compounds, such as acrylic acid, 1,3-propanediol, methyl acrylate, malonic acid, acrylamide, and hydroxyamides); Klebsiella pneumoniae [Ashok 2013]
- synthesis (PuuC is an active enzyme that can be utilized effectively for several purposes, including biological production of 3-hydroxypropionate); Klebsiella pneumoniae [Raj 2010]

Names used:
- ALDH; Escherichia coli [Kurihara 2005]
- gamma-Glu-gamma-aminobutyraldehyde dehydrogenase; Escherichia coli [Kurihara 2005]
- NAD+-dependent gamma-glutamyl-gamma-aminobutyraldehyde dehydrogenase; Klebsiella pneumoniae [Ashok 2011, Ashok 2013]
- PuuC; Klebsiella pneumoniae, Escherichia coli [Ashok 2011, Raj 2010, Ashok 2013, Schneider 2012]

References:
[Kurihara 2005] Kurihara, S.; Oda, S.; Kato, K.; Kim, H.G.; Koyanagi, T.; Kumagai, H.; Suzuki, H. A novel putrescine utilization pathway involves gamma-glutamylated intermediates of Escherichia coli K-12 (2005), J. Biol. Chem., 280, 4602-4608.
[Jo 2008] Jo, J.E.; Mohan Raj, S.; Rathnasingh, C.; Selvakumar, E.; Jung, W.C.; Park, S. Cloning, expression, and characterization of an aldehyde dehydrogenase from Escherichia coli K-12 that utilizes 3-hydroxypropionaldehyde as a substrate (2008), Appl. Microbiol. Biotechnol., 81, 51-60.
[Ashok 2011] Ashok, S.; Raj, S.M.; Rathnasingh, C.; Park, S. Development of recombinant Klebsiella pneumoniae DELTAdhaT strain for the co-production of 3-hydroxypropionic acid and 1,3-propanediol from glycerol (2011), Appl. Microbiol. Biotechnol., 90, 1253-1265.
[Raj 2010] Raj, S.; Rathnasingh, C.; Jung, W.; Selvakumar, E.; Park, S. A novel NAD+-dependent aldehyde dehydrogenase encoded by the puuC gene of Klebsiella pneumoniae DSM 2026 that utilizes 3-hydroxypropionaldehyde as a substrate (2010), Biotechnol. Bioprocess Eng., 15, 131-138.
[Ashok 2013] Ashok, S.; Sankaranarayanan, M.; Ko, Y.; Jae, K.E.; Ainala, S.K.; Kumar, V.; Park, S. Production of 3-hydroxypropionic acid from glycerol by recombinant Klebsiella pneumoniae DELTAdhaTDELTAyqhD which can produce vitamin B12 naturally (2013), Biotechnol. Bioeng., 110, 511-524.
[Schneider 2012] Schneider, B.L.; Reitzer, L. Pathway and enzyme redundancy in putrescine catabolism in Escherichia coli (2012), J. Bacteriol., 194, 4080-4088.